MNXR118290: L-glucose 1-dehydrogenase (NAD+)

Reaction: NADH + H(+) + L-glucono-1,5-lactone = alpha-L-glucose + NAD(+)
Mass and charge balanced.
Compounds:
- NADH (MNXM10; chebi:57945), C21H27N7O14P2, charge -2, SMILES NC(=O)C1=CN([C@@H]2O[C@H](COP(=O)([O-])OP(=O)([O-])OC[C@H]3O[C@@H](N4C=NC5=C4N=CN=C5N)[C@H](O)[C@@H]3O)[C@@H](O)[C@H]2O)C=CC1
- H(+) (MNXM1; mnx:PROTON), H, charge 1, SMILES [H+]
- L-glucono-1,5-lactone (MNXM56484; metacycM:CPD-14804), C6H10O6, charge 0, SMILES O=C1O[C@@H](CO)[C@H](O)[C@@H](O)[C@@H]1O
- alpha-L-glucose (MNXM1368727; chebi:37630), C6H12O6, charge 0, SMILES OC[C@@H]1O[C@@H](O)[C@@H](O)[C@H](O)[C@H]1O
- NAD(+) (MNXM8; chebi:57540), C21H26N7O14P2, charge -1, SMILES NC(=O)C1=CC=C[N+]([C@@H]2O[C@H](COP(=O)([O-])OP(=O)([O-])OC[C@H]3O[C@@H](N4C=NC5=C4N=CN=C5N)[C@H](O)[C@@H]3O)[C@@H](O)[C@H]2O)=C1
EC numbers: 1.1.1

The same reaction in each source database:
- MetaCyc RXN-13771 (L-glucose 1-dehydrogenase (NAD+)): L-glucopyranose + NAD+ => L-glucono-1,5-lactone + NADH + H+
- ModelSEED rxn48240 (L-glucose 1-dehydrogenase (NAD+)): NAD + L-Glucose = NADH + H+ + L-glucono-1,5-lactone
